MNXR167677: F420H2:quinone oxidoreductase

Reaction: oxidized coenzyme F420-(gamma-L-Glu)(n) + a quinol = reduced coenzyme F420-(gamma-L-Glu)(n) + a quinone
Not balanced or not checked.
Compounds:
- oxidized coenzyme F420-(gamma-L-Glu)(n) (MNXM1088840; rheaP:12939)
- a quinol (MNXM56807; chebi:24646), C6H2O2*4, charge 0, SMILES [*]C1=C([*])C(O)=C([*])C([*])=C1O
- reduced coenzyme F420-(gamma-L-Glu)(n) (MNXM1088898; rheaP:14378)
- a quinone (MNXM740099; chebi:132124), C6O2*4, charge 0, SMILES [*]C1=C([*])C(=O)C([*])=C([*])C1=O
EC numbers: 1.1.98.4 (F420H2:quinone oxidoreductase)

The same reaction in each source database:
- Rhea 39663: oxidized coenzyme F420-(gamma-L-Glu)(n) + a quinol + H(+) = reduced coenzyme F420-(gamma-L-Glu)(n) + a quinone
